A KEGG ortholog group

[Reactions catalysed]
3-Carboxy-2,5-dihydro-5-oxofuran-2-acetate <=> 3-Carboxy-cis,cis-muconate (R03308)

[Pathways]
Benzoate degradation (map00362)
Microbial metabolism in diverse environments (map01120)

[Functional classification]
Enzymes > 5. Isomerases > 5.5  Intramolecular lyases > 5.5.1  Intramolecular lyases (only sub-subclass identified to date) > 5.5.1.5  this ortholog

Name of this ortholog: carboxy-cis,cis-muconate cyclase
KEGG ortholog K14334
Symbol: CMLE
EC: 5.5.1.5

[Cross-references]
GO: 0047768

[References]
Kajander T et al. The structure of Neurospora crassa 3-carboxy-cis,cis-muconate lactonizing enzyme, a beta propeller cycloisomerase. Structure 10:483-92 (2002) doi:10.1016/S0969-2126(02)00744-X
